Defective DOLK causes CDG-1m

Organism: Homo sapiens
Source: Reactome R-HSA-4755583

Dolichol kinase (DOLK, TMEM15) normally mediates the phosphorylation of dolichol (DCHOL) to form dolichyl phosphate (DOLP) in the ER membrane (Fernandez et al. 2002). DOLP is an important substrate in the synthesis of N- and O-glycosylated proteins and GPI anchors. Defects in DOLK cause congenital disorder of glycosylation type 1m (DOLK-CDG, CDG1m, also known as dolichol kinase deficiency; MIM:610768), a severe mutisystem disorder characterised by under-glycosylated serum glycoproteins. This disorder has a very severe phenotype and death can occur in early life (Kranz et al. 2007).
PMID: 17273964, 12213788

Parent pathway: Diseases associated with glycosylation precursor biosynthesis

Steps:

Step 1. Defective DOLK does not phosphorylate DCHOL
Failed reaction: it does not take place, and no products form. Normal inputs: CTP [cytosol] + DCHOL [cytoplasmic side of endoplasmic reticulum membrane]
Defective catalyst: DOLK mutants [endoplasmic reticulum membrane], lacking its normal dolichol kinase activity (EC 2.7.1.108)
Dolichol kinase (DOLK, TMEM15) normally mediates the phosphorylation of a dolichol (DCHOL) residue to form dolichyl phosphate (DOLP) in the ER membrane (Fernandez et al. 2002). DOLP is an important substrate in the synthesis of N- and O-glycosylated proteins and GPI anchors. Defects in DOLK cause congenital disorder of glycosylation type 1m (DOLK-CDG, CDG1m, also known as dolichol kinase deficiency; MIM:610768), a severe multisystem disorder characterised by under-glycosylated serum glycoproteins. This disorder has a very severe phenotype and death can occur in early life (Kranz et al. 2007). Mutations that can cause DOLK-CDG are C99S, Y441S, H408D, W304C and M1I (Kranz et al. 2007, Lefeber et al. 2011).
Where:
  DCHOL = dolichol
  DOLK mutants = any of DOLK C99S, DOLK H408D, DOLK M1I, DOLK W304C, DOLK Y441S
PMID: 22242004, 17273964, 12213788

Participating genes (1): DOLK